# Triphosphate
KEGG compound C00536
Also called: Triphosphoric acid; Tripolyphosphate; Inorganic triphosphate

[Properties]
* Formula: H5P3O10
* Exact mass: 257.9096
* Mol weight: 257.96

[Reactions]
* Triphosphate + H2O <=> Diphosphate + Orthophosphate (R00138, EC 3.6.1.25)
* ATP + Cob(I)alamin <=> Triphosphate + Cobamide coenzyme (R01492, EC 2.5.1.154, 2.5.1.17)
* dGTP + H2O <=> Deoxyguanosine + Triphosphate (R01856, EC 3.1.5.1)
* Trimetaphosphoric acid + H2O <=> Triphosphate (R02504, EC 3.6.1.2)
* 7,8-Dihydroneopterin 3'-triphosphate <=> 6-Pyruvoyltetrahydropterin + Triphosphate (R04286, EC 4.2.3.12)
* Cob(I)yrinate a,c diamide + ATP <=> Adenosyl cobyrinate a,c diamide + Triphosphate (R05220, EC 2.5.1.17)
* ATP + Cobinamide <=> Triphosphate + Adenosyl cobinamide (R07268, EC 2.5.1.17)
* 7,8-Dihydroneopterin 3'-triphosphate + H2O <=> 6-Carboxy-5,6,7,8-tetrahydropterin + Acetaldehyde + Triphosphate (R09959, EC 4.1.2.50)
* 2 ATP + 2 Cob(II)alamin + [Reduced NADPH---hemoprotein reductase] <=> 2 Triphosphate + 2 Cobamide coenzyme + [Oxidized NADPH---hemoprotein reductase] (R12183, EC 2.5.1.17)
* 2 ATP + 2 Cob(II)yrinate a,c diamide + [Reduced NADPH---hemoprotein reductase] <=> 2 Triphosphate + 2 Adenosyl cobyrinate a,c diamide + [Oxidized NADPH---hemoprotein reductase] (R12184, EC 2.5.1.17)

[Pathways]
* Oxidative phosphorylation (map00190)

[Cross-references]
* PubChem: 3818
* ChEBI: 18036 39949
* PDB-CCD: 3PO[PDBj]
* J-GLOBAL: J236.802A
